TRK signalling pathway
Tropomyosin receptor kinase (TRK) biology and the role of NTRK gene fusions in cancer. A Amatu, et al. Ann Oncol. 2019 Nov;30(Suppl 8):viii5-viii15. PMC6859819, Figure 3

TRK signalling pathway. (A) Overview of TRK signalling pathway; (B) activation of TRKA. C1/C2, cysteine-rich clusters; Ig1/Ig2, immunoglobulin-like domains; LRR1–3, leucine-rich repeats; NGF, nerve growth factor; TRK, tropomyosin receptor kinase, TRKi, tropomyosin receptor kinase inhibitor.

Text mining of the figure suggests these Homo sapiens genes: NGF, LRR1, GRB2, C2
